XMP biosynthesis via de novo pathway: steps and enzymes across species

Class: Purine metabolism. Curated in 76 organisms.

Sub-pathway: XMP from IMP
Step 1 of 1:
- Inosine-5'-monophosphate dehydrogenase (EC 1.1.1.205), 68 proteins: IMP + NAD(+) + H2O = XMP + NADH + H(+)
- Inosine-5'-monophosphate dehydrogenase 2 (EC 1.1.1.205), 9 proteins: IMP + NAD(+) + H2O = XMP + NADH + H(+)
- Inosine-5'-monophosphate dehydrogenase 1 (EC 1.1.1.205), 6 proteins: IMP + NAD(+) + H2O = XMP + NADH + H(+)
- Inosine-5'-monophosphate dehydrogenase 1a (EC 1.1.1.205), 1 protein: IMP + NAD(+) + H2O = XMP + NADH + H(+)
- Inosine-5'-monophosphate dehydrogenase 1b (EC 1.1.1.205), 1 protein: IMP + NAD(+) + H2O = XMP + NADH + H(+)
- Putative inosine-5'-monophosphate dehydrogenase 1 (EC 1.1.1.205), 1 protein: IMP + NAD(+) + H2O = XMP + NADH + H(+)
- Inosine-5'-monophosphate dehydrogenase 3 (EC 1.1.1.205), 1 protein: IMP + NAD(+) + H2O = XMP + NADH + H(+)
- Inosine-5'-monophosphate dehydrogenase 4 (EC 1.1.1.205), 1 protein: IMP + NAD(+) + H2O = XMP + NADH + H(+)
